Curation of a metabolic protein family by comparison with conserved domains
ITEP: An integrated toolkit for exploration of microbial pan-genomes. Matthew N Benedict, et al. BMC Genomics. 2014;15:8-8. PMC3890548, F5

Curation of a metabolic protein family by comparison with conserved domains. Left side: a portion of the purine synthesis pathway in the group 1 Clostridia. Right side: conserved domain architecture of two purD-purL fusions in the group 1 Clostridia as computed and displayed by ITEP tools (with minor formatting changes). The comparison makes it clear that these two proteins are fusions of purD and purL. See list of abbreviations for full compound names. Only hits to conserved domains with E-values better than 1E-100 are shown.
